Pentose phosphate pathway in Shewanella piezotolerans (strain WP3 / JCM 13877)

Class: Carbohydrate degradation

Sub-pathway: D-ribose 5-phosphate from D-ribulose 5-phosphate (non-oxidative stage)
Step 1 of 1: Ribose-5-phosphate isomerase A, gene rpiA (swp_0861), UniProt B8CJW7, EC 5.3.1.6
  aldehydo-D-ribose 5-phosphate = D-ribulose 5-phosphate [RHEA:14657]
  Function: Catalyzes the reversible conversion of ribose-5-phosphate to ribulose 5-phosphate.
  Evidence for the pathway: by sequence model

Sub-pathway: D-glyceraldehyde 3-phosphate and beta-D-fructose 6-phosphate from D-ribose 5-phosphate and D-xylulose 5-phosphate (non-oxidative stage)
Step 2 of 3: Transaldolase, gene tal (swp_3741), UniProt B8CSD3, EC 2.2.1.2
  D-sedoheptulose 7-phosphate + D-glyceraldehyde 3-phosphate = D-erythrose 4-phosphate + beta-D-fructose 6-phosphate [RHEA:17053]
  Location: Cytoplasm
  Evidence for the pathway: by sequence model
